Emerging Role of Phospholipids and Lysophospholipids for Improving Brain Docosahexaenoic Acid as Potential Preventive and Therapeutic Strategies for Neurological Diseases
Emerging Role of Phospholipids and Lysophospholipids for Improving Brain Docosahexaenoic Acid as Potential Preventive and Therapeutic Strategies for Neurological Diseases. Mayssa Hachem, et al. Int J Mol Sci. 2022 Apr;23(7):3969. PMC9000073, F5

De-acylation/re-acylation cycle (Lands pathway) []. Lands pathway is a phospholipid remodeling mechanism through the de-acylation/re-acylation cycle where Lyso-PL is produced from PL through PLA2 action or from acyl-CoA through acyl-CoA-hydrolase’s action. Lyso-PL with the action of acyl-CoA-acyltransferase and in the presence of FA leads to PL production. (Copyright © 2022, Elsevier).
